Organism: Colwellia psychrerythraea (strain 34H / ATCC BAA-681) (Vibrio psychroerythus)

Member: 2-dehydro-3-deoxyphosphooctonate aldolase, gene kdsA (CPS_3547), UniProt Q47Y99, EC 2.5.1.55
  D-arabinose 5-phosphate + phosphoenolpyruvate + H2O = 3-deoxy-alpha-D-manno-2-octulosonate-8-phosphate + phosphate [RHEA:14053]
  Location: Cytoplasm
  Evidence for the pathway: by sequence model
Member: 3-deoxy-manno-octulosonate cytidylyltransferase, gene kdsB (CPS_2128), UniProt Q483B3, EC 2.7.7.38
  3-deoxy-alpha-D-manno-oct-2-ulosonate + CTP = CMP-3-deoxy-beta-D-manno-octulosonate + diphosphate [RHEA:23448]
  Location: Cytoplasm
  Evidence for the pathway: by sequence model

Pathway: lipopolysaccharide biosynthesis (bacterial outer membrane biogenesis) in Colwellia psychrerythraea (strain 34H / ATCC BAA-681) (Vibrio psychroerythus).
